Automatic matches of the figure's words to Homo sapiens gene names (unchecked): MTOR, ULK1, ULK2, ATG13, NRBF2, ATG14, ATG7, ATG3, ATG12, ATG5, APP, PICALM, STX17, SNAP29, GABARAP, UVRAG, TFEB

Caption: Autophagy process and dysfunction in AD. The autophagy process starts with the formation of an isolated membrane to sequester the protein aggregates and intracellular organelles to form a double membrane structure called phagophore. During elongation, phagophore expands to form autophagosome. Upon the autophagosome formation, it directly fuses with lysosome and endosome to generate autolysosome and endolysosome, respectively, to digest and recycle cargo. Pathogenic proteins including Aβ aggregates and hyperphosphorylated tau, as well as damaged organelles including mitochondria can be efficiently cleared by autophagy to maintain neuronal homeostasis. The autophagy proteins highlighted with red rectangular lines are those downregulated in AD models. The proteins with red color are AD-associated proteins impairing autophagy–lysosome/later endosome pathway in different steps.
Paper: Pharmacological modulation of autophagy for Alzheimer's disease therapy: Opportunities and obstacles. Zhiqiang Deng, et al. Acta Pharm Sin B. 2022 Apr;12(4):1688-1706. PMC9279633, F1
Pathway figure: Pharmacological modulation of autophagy for Alzheimer's disease therapy: Opportunities and obstacles
